Yeast ENV9 is dehydrogenase involved in LD morphology
Organism: Saccharomyces cerevisiae S288C
Type: Gene Ontology causal activity model
Gene products: ENV9

Activities:
1. oxidoreductase activity, enabled by ENV9 [direct assay: PMID 28540421]
   occurs in: lipid droplet [PMID 28540421]
   part of: lipid droplet organization [PMID 28540421]